Left side:
- L-homocysteine [L-homocysteine zwitterion]: CHEBI:58199; formula C4H9NO2S, charge 0; SMILES [NH3+][C@@H](CCS)C(=O)[O-]
Right side:
- 2-aminobut-2-enoate [2-aminobut-2-enoic acid zwitterion]: CHEBI:48306; formula C4H7NO2, charge 0; SMILES CC=C([NH3+])C(=O)[O-]
- hydrogen sulfide [hydrosulfide]: CHEBI:29919; formula HS, charge -1; SMILES [SH-]
- H(+) [hydron]: CHEBI:15378; formula H, charge 1; SMILES [H+]
Reaction SMILES (left to right): [NH3+][C@@H](CCS)C(=O)[O-]>>[H]C(C)=C([NH3+])C(=O)[O-].[H][S-].[H+]
Status: approved, chemically balanced.

Literature: PMID:17056751, PMID:22785484, PMID:15845368, PMID:14917685, PMID:12123816, PMID:6742420

These participants make up RHEA:43012: L-homocysteine = 2-aminobut-2-enoate + hydrogen sulfide + H(+)
Cross-references: MetaCyc RXN-15148; KEGG R08633
Comment: RHEA:43012 part of RHEA:14501
